SPE3 (SGD:S000006273)
GO-CAM causal activity model. Organism: Saccharomyces cerevisiae S288C.

Annotated activities:
- SPE3 acts in spermidine biosynthetic process [mutant phenotype: PMID 9073064]
- SPE3 has spermidine synthase activity [mutant phenotype: PMID 9073064]
Other statements:
- SPE3 (located in cytoplasm) [high throughput direct assay: PMID 14562095]
- SPE3 (located in nucleus) [high throughput direct assay: PMID 14562095]